Organism: Homo sapiens
Source: Phosphatome, subfamily

Members (4):
PFKFB1, PFKFB2, PFKFB3, PFKFB4

Category: PFKFB